Thyroid Cancer and COVID-19: Prospects for Therapeutic Approaches and Drug Development
Thyroid Cancer and COVID-19: Prospects for Therapeutic Approaches and Drug Development. Na Qu, et al. Front Endocrinol (Lausanne). 2022;13:873027. PMC9114699, F1

Molecular pathogenesis and therapeutic drug targets of thyroid cancer. The molecular pathogenesis of thyroid cancer mainly involves the imbalance of two classical signaling pathways: mitogen-activated protein kinase (MAPK) (right) and phosphatidylinositol-3 kinase (PI3K)/Akt (left). Ras can transmit receptor tyrosine kinase (RTK) signals to these two pathways. Common mutations in MAPK pathway include RET-PTC and NTPK rearrangement, RAS and BRAF mutations. Common changes in PI3K pathway include RAS mutation, PTEN mutation or deletion, PIK3CA mutation or amplification and AKT1 mutation. Inhibitor drugs that block these signals are also depicted.

Candidate Homo sapiens genes, from OCR of the figure and alias matching: RET, MTOR, BRAF
